A biochemical reaction

Equation:
7,8-Dihydroneopterin 3'-triphosphate + 3 H2O <=> 7,8-Dihydroneopterin + 3 Orthophosphate

Compounds:
* H2O (C00001, H2O)
* Orthophosphate (C00009, H3PO4)
* 7,8-Dihydroneopterin (C04874, C9H13N5O4)
* 7,8-Dihydroneopterin 3'-triphosphate (C04895, C9H16N5O13P3)

Substrate-product pairs:
* 7,8-Dihydroneopterin / 7,8-Dihydroneopterin 3'-triphosphate (RC00017)

Pathways:
* Folate biosynthesis (map00790)
* Metabolic pathways (map01100)
* Biosynthesis of cofactors (map01240)

Modules:
* Tetrahydrofolate biosynthesis, GTP => THF (M00126)

This reaction is 7,8-dihydroneopterin-3'-triphosphate phosphohydrolase (alkaline optimum).
KEGG reaction R04620

Enzymes:
* alkaline phosphatase (EC 3.1.3.1)

Orthologs:
* alkaline phosphatase (ALP, phoA, K01077): human ALPI, ALPL, ALPP, ALPG; budding yeast PHO8; E. coli phoA
* alkaline phosphatase D (phoD, K01113): Arabidopsis AT5G42370
